BTBD1 (Homo sapiens): relations recorded in Comparative Toxicogenomics Database
This database curates links between chemicals and genes. Its gene-to-gene pairs are inferred by rule, often only because both genes are linked to the same chemical, so the cited papers may not show a direct effect.

BTBD1 is affected by CGP 52608 [PMID 28238834]; dicrotophos [PMID 28302478]; doxorubicin [PMID 29803840]; lead(0) [PMID 28903495]; methylmercury compound [PMID 18959786]; valproic acid [PMID 23179753, 29154799].
BTBD1 is in a complex with RORA.